MNXR169471: reaction in the MetaNetX namespace

Reaction: (5S,6S)-epoxy-(18R)-hydroxy-(7E,9E,11Z,14Z,16E)-eicosapentaenoate + H2O = resolvin E1
Mass and charge balanced.
Compounds:
- (5S,6S)-epoxy-(18R)-hydroxy-(7E,9E,11Z,14Z,16E)-eicosapentaenoate (MNXM38418; chebi:132219), C20H27O4, charge -1, SMILES CC[C@@H](O)/C=C/C=C\C/C=C\C=C\C=C\[C@@H]1O[C@H]1CCCC(=O)[O-]
- H2O (WATER; mnx:WATER), H2O, charge 0, SMILES [H]O[H]
- resolvin E1 (MNXM740392; chebi:91000), C20H29O5, charge -1, SMILES CC[C@@H](O)/C=C/C=C\C[C@@H](O)/C=C/C=C/C=C\[C@@H](O)CCCC(=O)[O-]

The same reaction in each source database:
- Rhea 50272: (5S,6S)-epoxy-(18R)-hydroxy-(7E,9E,11Z,14Z,16E)-eicosapentaenoate + H2O = resolvin E1
